# (Gal)1 (GalNAc)2 (Glc)1 (GlcNAc)2 (Man)1 (Cer)1
KEGG glycan G05148

## Properties
Mass: 1299.2 (Cer)
Composition: (Gal)1 (GalNAc)2 (Glc)1 (GlcNAc)2 (Man)1 (Cer)1

## Cross-references
CCSD
GlyTouCan: G30923HO
JCGGDB: JCGG-STR031232
